# GRB10
Type: protein
Organism: Homo sapiens
Identifier: Q13322
Protein name: Growth factor receptor-bound protein 10

Targets:
- GRB10 up-regulates the activity of PI3K (complex) by binding. PMID 23246379
- GRB10 up-regulates the activity of PIK3R1 by binding. PMID 23246379
- GRB10 down-regulates IGF1R by binding. PMID 21659604
- GRB10 down-regulates INSR by binding. PMID 21659604